# Pramiconazole (USAN/INN)
KEGG drug D06630

[Properties]
Formula: C35H39F2N7O4
Exact mass: 659.3032
Mol weight: 659.7255

[Efficacy]
Antifungal, Ergosterol biosynthesis inhibitor

[Targets]
sterol 14alpha-demethylase

[Pathways of the targets]
Steroid biosynthesis (ko00100)

[Interactions]
Drug interaction

[Class]
Antifungal
DG01523  Triazole antifungal

[Classification]
Antimicrobials > Antifungals > Ergosterol biosynthesis inhibitor > Triazole

[Comment]
Triazole derivative

[Cross-references]
CAS: 219923-85-0
PubChem: 47208281
ChEMBL: CHEMBL175633
LigandBox: D06630
